Organism: Pseudomonas aeruginosa PAO1
Location: Cytoplasmic Membrane
General function: protein secretion by the type II secretion system, bacterial-type flagellum-dependent swarming motility, single-species biofilm formation
Specific function: protein transporter activity

## Gene Ontology
Component: type II protein secretion system complex
Function: protein transporter activity
Process: protein secretion by the type II secretion system; bacterial-type flagellum-dependent swarming motility; single-species biofilm formation

Protein: General secretion pathway outer membrane protein H precursor PilD-dependent protein PddB (xcpU, PA3100); also called pddB